# 1.14.13
Organism: Homo sapiens
Source: Almen2009, classes

Members (12):
1. CYP39A1, CYP7A1, CYP7B1, CYP8B1, FMO1, FMO2, FMO3, FMO4, FMO5, FMO6P, KMO, MSMO1